A biosynthetic gene cluster
Organism: Aspergillus fumigatus Af293 (NCBI taxon 330879)
Biosynthetic class: other
Locus: NC_007198.1, positions 687200-701000
Annotation: completeness unknown, quality questionable.

Genes, in cluster order
- AFUA_5G02620 (XP_748080.1): P450 family sporulation-specific N-formyltyrosine oxidase Dit2, putative. predicted role: biosynthetic, additional; domains p450; EC 1.14.-.-
- AFUA_5G02630 (XP_748079.1): conserved hypothetical protein
- AFUA_5G02640 (XP_748078.1): O-methyltransferase, putative. predicted role: biosynthetic, additional; EC 2.1.1.-
- AFUA_5G02650 (XP_001481489.1): hypothetical protein
- AFUA_5G02655 (XP_001481490.1): conserved hypothetical protein
- AFUA_5G02660 (XP_748076.2): pyoverdine/dityrosine biosynthesis protein, putative
- AFUA_5G02670 (XP_748075.1): ThiJ/PfpI family protein

References: PMID 29844112

This cluster makes BU-4704, xanthocillin-X monomethylether, melanocin E, melanocin F and 1 more (MIBiG BGC0001990).

Compounds
- BU-4704: SMILES [C-]#[N+]C(=C\C1=CC=C(OC)C=C1)/C(=C/C1=CC=C(OS(=O)(=O)O)C=C1)[N+]#[C-]; database ids npatlas:NPA032787
- xanthocillin-X monomethylether: SMILES COC1=CC=C(C=C1)/C=C(/C(=C/C2=CC=C(C=C2)O)/[N+]#[C-])\[N+]#[C-]; database ids npatlas:NPA014649
- melanocin E: SMILES COC1=CC=C(C2=C(NC=O)C(NC=O)=CC3=CC(O)=C(O)C=C23)C=C1; database ids npatlas:NPA032874
- melanocin F: SMILES COC1=CC=C(CC2=C(CC3=CC=C(OS(=O)(=O)O)C=C3)N=C[NH]2)C=C1; database ids npatlas:NPA032875
- fumiformamide: SMILES COC1=CC=C(C=C1)C=C(C(=CC2=CC=C(C=C2)OS(=O)(=O)O)NC=O)NC=O; database ids npatlas:NPA011631